Regulon: GAL4 regulon
Organism: Candida albicans SC5314
Source: YEASTRACT+
Targets: 134 genes: 134 with DNA binding evidence, 0 with expression evidence, 0 with both
Sign: positive means that the factor raises the gene's expression
Systematic name: C2_10590W_A
Product: galactose-responsive transcription factor

ChIP (direct evidence; PMID 25784162). Strain SC5314. Condition: Biofilm. Genes bound (1):
BCR1

Chip-on-chip (direct evidence; PMID 19816560). Strain SC5314. Condition: YP galactose. Genes bound (63):
ACO1, ACO2, ADH1, ADH2, ADH5, ALD5, ALD6, ATC1, C1_01360C_A, C1_03940W_A, C2_01690W_A, CDC19, DAK2, ENO1, FBA1, FBP1, FUM11, FUM12, GAL4, GCY1, GDB1, GLC3, GLG2, GPD1, GPD2,
GPH1, GPM1, GSY1, GUT1, GUT2, HXK2, IDH1, IDH2, KGD1, KGD2, LAT1, LPD1, LSC1, LSC2, MDH1, MDH1-1, NDE1, NTH1, PCK1, PDA1, PDB1, PDC11, PDX1, PFK1, PFK2,
PFK26, PGI1, PGK1, PYC2, RHR2, SDH1, SDH2, TDH3, TPI1, TPS1, TPS2, TPS3, TYE7

Chip-on-chip (direct evidence; PMID 19816560). Strain SC5314. Condition: YPD. Genes bound (89):
AHP1, BCR1, C2_00870W_A, C2_09630C_A, C3_01280W_A, C3_02620C_A, IML3, C3_07350W_A, C3_07370W_A, C4_01760W_A, C5_00390C_A, C5_03430W_A, C5_03830C_A, CSU52, C5_05440C_A, C6_00760W_A, C6_02210W_A, C6_03320W_A, C6_03390W_A, C6_03430C_A, C6_03950C_A, C6_04650W_A, C7_00350C_A, C7_04090C_A, CDC19,
CDR1, MRP21, CR_07640C_A, CR_08260C_A, CR_08270W_A, CR_08610W_A, CTA26, CYP1, EAF6, EFT2, ENO1, ERG1, FBA1, GLX3, GPM1, GRP2, HNT1, HRT2, HSP104, HSP60, HSX11, HXK2, ILV6, INO2, LAT1,
LPD1, LSC2, MAC1, MDR1, MED15, MIS11, MVD, NCR1, NDE1, OYE32, PCL7, PDA1, PDB1, PDC11, PDX1, PFK2, PGA25, PGA7, PGI1, PGK1, PHO15, RHD3, SDS22, SHA3, SIS1,
SKI3, SMP2, SOL3, SPO75, SRB1, SSR1, STE23, SYG1, TAL1, TDH3, TLO1, TPI1, TRX1, VID21
